Dioxin degradation in Corynebacterium striatum
Subsystem of iCstr1054FB23 (BioModels MODEL2304270001), a genome-scale metabolic model of Corynebacterium striatum. It holds 1 reaction.

1. 4-hydroxy-2-oxopentanoate aldolase (HOPNTAL), EC 4.1.2.n4, 4.1.3.39
   4-Hydroxy-2-oxopentanoate → Acetaldehyde + Pyruvate  (default)